Pathway: AMP biosynthesis via de novo pathway
Organism: Gloeothece citriformis (strain PCC 7424) (Cyanothece sp. (strain PCC 7424))

Class: Purine metabolism

Sub-pathway: AMP from IMP
Step 1 of 2: Adenylosuccinate synthetase, gene purA (PCC7424_4740), UniProt B7KCX9, EC 6.3.4.4
  IMP + L-aspartate + GTP = N(6)-(1,2-dicarboxyethyl)-AMP + GDP + phosphate + 2 H(+) [RHEA:15753]
  Cofactors: Mg(2+)
  Location: Cytoplasm
  Evidence for the pathway: by sequence model
